Reaction: (R)-pulegone + a reduced flavin + O2 = an oxidized flavin + (R)-menthofuran + 2 H2O
Not balanced or not checked.
Compounds:
- (R)-pulegone (MNXM727904; chebi:35596), C10H16O, charge 0, SMILES CC(C)=C1CC[C@@H](C)CC1=O
- a reduced flavin (MNXM728238; chebi:62787), C12H11N4O2*, charge 0, SMILES [*]N1C2=CC(C)=C(C)C=C2NC2=C1NC(=O)NC2=O
- O2 (MNXM735438; chebi:15379), O2, charge 0, SMILES O=O
- an oxidized flavin (MNXM729100; chebi:60531), C12H8N4O2*, charge -1, SMILES [*]N1C2=CC(C)=C(C)C=C2N=C2C(=O)[N-]C(=O)N=C21
- (R)-menthofuran (MNXM733721; chebi:6750), C10H14O, charge 0, SMILES CC1=COC2=C1CC[C@@H](C)C2
- H2O (WATER; mnx:WATER), H2O, charge 0, SMILES [H]O[H]

The same reaction in each source database:
- MetaCyc: (+)-pulegone + a reduced [NADPH-hemoprotein reductase] + dioxygen => (+)-menthofuran + an oxidized [NADPH-hemoprotein reductase] + 2 H2O

Names: (+)-menthofuran synthase
EC numbers: 1.14.14.143 ((+)-menthofuran synthase)
Source identifiers: MetaCyc 1.14.13.104-RXN
MetaNetX MNXR150452
